Cancer Cell Death: Therapeutic Implications for Pancreatic Ductal Adenocarcinoma
Mechanisms of Cancer Cell Death: Therapeutic Implications for Pancreatic Ductal Adenocarcinoma. Hannah Pook, et al. Cancers (Basel). 2021 Oct;13(19):4834. PMC8508208, F1

Key metabolic pathways in PDAC cells. Glucose, the intracellular abundance of which is increased by Kras-mediated GLUT1 upregulation, is a key metabolic and biosynthetic fuel usually oxidised in the mitochondria to produce ATP. However, while some mitochondrial oxidation of glucose does occur in cancer cells, proportionally higher levels are diverted from this pathway to be utilised in biosynthetic reactions to produce hexosamine (used in protein glycosylation) and ribose-6-phosphate (used in nucleotide synthesis). Cancer cells also show a greater dependency on glycolytic ATP generation with upregulation of this pathway in PDAC mediated both by oncogenic signalling via the Kras pathway and hypoxic conditions resulting from hypovascularity. Cancer cells also demonstrate an enhanced use of glutamine, which is vital in cellular proliferation due to its use in ATP generation and the production of NADPH and glutathione to maintain cellular redox balance. Nutrient deprivation in PDAC due to hypovascularity also alters cellular metabolism, evoking a requirement for alternative nutrient sources to be found. These include recycling of cellular components through autophagy and nucleotide salvage, as well as scavenging pathways such as macropinocytosis in which large vacuoles non-specifically engulf extracellular space to obtain proteins, lipids, and nucleotides.

Text mining of the figure suggests these Homo sapiens genes: GOT2, ME1, KRAS
